Organism: Homo sapiens
Category: Metabolite Pathway / Drug Action

Proteins:
Protein kinase C alpha type (PRKCA, P17252); Histamine H1 receptor (HRH1, P35367); Nitric oxide synthase, endothelial (NOS3, P29474); Voltage-dependent P/Q-type calcium channel subunit alpha-1A (CACNA1A, O00555); Voltage-dependent L-type calcium channel subunit beta-1 (CACNB1, Q02641); Voltage-dependent calcium channel subunit alpha-2/delta-2 (CACNA2D2, Q9NY47); Inositol 1,4,5-trisphosphate receptor type 1 (ITPR1, Q14643); Myosin light chain 3 (MYL3, P08590); Calmodulin-1 (CALM1, P0DP23); Myosin light chain kinase, smooth muscle (MYLK, Q15746); Phospholipase; Calmodulin

Genes in the diagram:
GNAQ, PLCB1, PPP1CB

Compounds and other labels in the diagram:
Activation; Calcium; Citrulline; Dexchlorpheniramine; diacylglycerol; FAD; Flavin Mononucleotide; Histamine; Hydrogen Ion; Inhibition; Inositol 1,4,5-trisphosphate; L-Arginine; Magnesium; Manganese; NADP; NADPH; Nitric oxide; Oxygen; Phosphatidylinositol 4,5-bisphosphate; Protein; Tetrahydrobiopterin; Water

Summary:
Dexchlorpheniramine maleate is a first generation H1-antihistamine used to treat allergic and vasomotor rhinitis, allergic conjunctivitis, and mild urticaria and angioedema. H1-antihistamines interfere with the agonist action of histamine at the H1 receptor and are administered to attenuate inflammatory process in order to treat conditions such as allergic rhinitis, allergic conjunctivitis, and urticaria. H1-antihistamines act on H1 receptors in T-cells to inhibit the immune response, in blood vessels to constrict dilated blood vessels, and in smooth muscles of lungs and intestines to relax those muscles. Allergies causes blood vessel dilation which causes swelling (edema) and fluid leakage. Dexchlorpheniramine maleate inhibits the H1 histamine receptor on blood vessel endothelial cells. This normally activates the Gq signalling cascade which activates phospholipase C which catalyzes the production of Inositol 1,4,5-trisphosphate (IP3) and Diacylglycerol (DAG). Because of the inhibition, IP3 doesn't activate the release of calcium from the sarcoplasmic reticulum, and DAG doesn't activate the release of calcium into the cytosol of the endothelial cell. This causes a low concentration of calcium in the cytosol, and it, therefore, cannot bind to calmodulin. Calcium bound calmodulin is required for the activation of the calmodulin-binding domain of nitric oxide synthase. The inhibition of nitric oxide synthesis prevents the activation of myosin light chain phosphatase. This causes an accumulation of myosin light chain-phosphate which causes the muscle to contract and the blood vessel to constrict, decreasing the swelling and fluid leakage from the blood vessels caused by allergens.

References:
PMID 22035879, PMID 7913608, PMID 2174351, PMID 11752352, PMID 2890562, PMID 6701456, PMID 6387510, PMID 1678430, PMID 6449094, PMID 29126136, PMID 6385987, PMID 7925473, PMID 12508121, PMID 3417683, PMID 3357795, PMID 2789520

Pathway: Dexchlorpheniramine maleate H1-Antihistamine Blood Vessel Constriction Action Pathway (SMP0175046)